EC 3.5.1.25, N-acetylglucosamine-6-phosphate deacetylase (SABIO-RK enzyme)
Other names: N-acetyl-D-glucosamine-6-phosphate amidohydrolase; acetylglucosamine phosphate deacetylase; acetylaminodeoxyglucosephosphate acetylhydrolase; 2-acetamido-2-deoxy-D-glucose-6-phosphate amidohydrolase
Class: Hydrolases > Acting on carbon-nitrogen bonds, other than peptide bonds > In linear amides

Reactions measured:
- H2O + N-Acetyl-D-glucosamine 6-phosphate <-> Acetate + D-Glucosamine 6-phosphate
- H2O + N-Acetyl-D-galactosamine 6-phosphate <-> Acetate + D-Galactosamine 6-phosphate